MNXR99505: Fe2+ exchange

Reaction: Fe(2+) [side 1] = Fe(2+) [side 2]
Mass and charge balanced. Transport between compartments.
Compounds:
- Fe(2+) (MNXM1370983; chebi:29033), Fe, charge 2, SMILES [Fe+2]

The same reaction in each source database:
- BiGG EX_fe2_e (Fe2+ exchange): Fe2+ mitochondria [model boundary] = Fe2+ mitochondria [extracellular]
- BiGG FE2t (Iron II transport): Fe2+ mitochondria [cytosol] = Fe2+ mitochondria [extracellular]
- BiGG FE2tex (Iron (II) transport via diffusion (extracellular to periplasm)): Fe2+ mitochondria [periplasm] = Fe2+ mitochondria [extracellular]
- BiGG FE2th (Ferrous iron transport, chloroplast): Fe2+ mitochondria [chloroplast] = Fe2+ mitochondria [cytosol]
- BiGG FE2tpp (Iron (+2) transport in via permease (no H+)): Fe2+ mitochondria [cytosol] = Fe2+ mitochondria [periplasm]
- BiGG FE2utm (Iron II uptake mitochondrial): Fe2+ mitochondria [mitochondrion] = Fe2+ mitochondria [cytosol]
- BiGG FEtm (Iron II transport): Fe2+ mitochondria [cytosol] = Fe2+ mitochondria [mitochondrion]
- MetaCyc TRANS-RXN-171: 2 Fe2+ [outside] => 2 Fe2+ [inside]
- MetaCyc TRANS-RXN-8: Fe2+ [outside] => Fe2+ [inside]
- Rhea 28486: Fe(2+)(in) = Fe(2+)(out)
- ModelSEED rxn08475 (iron (II) transport via diffusion (extracellular to periplasm); EX_fe2_e; FE2tex; TRANS-RXN-8.cp; ferrous iron transport; iron (+2) transport in via permease (no H+); iron (II) transport; iron (II) transport via diffusion; iron (II) uptake): Fe+2 [inside] = Fe+2 [outside]
- ModelSEED rxn08476 (TRANS-RXN-8.cp; EX_fe2_e; ferrous iron transport; iron (+2) transport in via permease (no H+); iron (II) transport; iron (II) transport via diffusion; iron (II) uptake): Fe+2 [outside] = Fe+2 [inside]
- ModelSEED rxn10963 (TRANS-RXNBWI-115534.ce.maizeexp.FE+2_FE+2; EX_fe2_e; TRANS-RXN-8.cp; ferrous iron transport; iron (+2) transport in via permease (no H+); iron (II) transport; iron (II) transport via diffusion; iron (II) uptake): Fe+2 [outside] = Fe+2 [inside]
- ModelSEED rxn13286 (iron (II) uptake (mitochondrial); EX_fe2_e; FE2utm; TRANS-RXN-8.cp; ferrous iron transport; iron (+2) transport in via permease (no H+); iron (II) transport; iron (II) transport via diffusion; iron (II) uptake): Fe+2 [inside] = Fe+2 [outside]
- ModelSEED rxn25583 (RXN-9458.ce): 2 Fe+2 [outside] = 2 Fe+2 [inside]
- ModelSEED rxn33142 (EX_fe2_e; TRANS-RXN-8.cp; TR_met816_c_v; ferrous iron transport; iron (+2) transport in via permease (no H+); iron (II) transport; iron (II) transport via diffusion; iron (II) uptake): Fe+2 [inside] = Fe+2 [outside]
- ModelSEED rxn34369 (ferrous iron transport, chloroplast; EX_fe2_e; R_FE2th; TRANS-RXN-8.cp; ferrous iron transport; iron (+2) transport in via permease (no H+); iron (II) transport; iron (II) transport via diffusion; iron (II) uptake): Fe+2 [inside] = Fe+2 [outside]
- VMH FE2t: Fe2+ [extracellular] => Fe2+ [cytosol]
- VMH FE2tex: Fe2+ [extracellular] => Fe2+ [periplasm]
- VMH HMR_5420: Fe2+ [cytosol] => Fe2+ [mitochondrion]
